Major Intrinsic Protein (MIP) Superfamily (Transporter Classification Database)

Reizer, J., A. Reizer, and M.H. Saier, Jr. (1993). The MIP family of integral membrane channel proteins: sequence comparisons, evolutionary relationships, reconstructed pathway of evolution, and proposed functional differentiation of the two repeated halves of the proteins. Crit. Rev. Biochem. Mol. Biol. 28: 235-257.
Park, J.H. and M.H. Saier, Jr. (1996). Phylogenetic characterization of the MIP family of transmembrane channel proteins. J. Membr. Biol. 153: 171-180.
1.A.8 - The Major Intrinsic Protein (MIP) Family
1.A.16 - The Formate-Nitrite Transporter (FNT) Family